Organism: Psychrobacter sp. (strain PRwf-1)

Member: tRNA-cytidine(32) 2-sulfurtransferase, gene ttcA (PsycPRwf_1750), UniProt A5WG99, EC 2.8.1.-
  cytidine(32) in tRNA + S-sulfanyl-L-cysteinyl-[cysteine desulfurase] + AH2 + ATP => 2-thiocytidine(32) in tRNA + L-cysteinyl-[cysteine desulfurase] + A + AMP + diphosphate + H(+) [RHEA:57048]
  Cofactors: Mg(2+), [4Fe-4S] cluster
  Location: Cytoplasm
  Evidence for the pathway: by sequence model

Pathway: tRNA modification in Psychrobacter sp. (strain PRwf-1).
